Pathway figure: Interconnections between p53 and IGF-1/AKT/mTOR pathways
Paper: p53 Regulation of the IGF-1/AKT/mTOR Pathways and the Endosomal Compartment. Zhaohui Feng. Cold Spring Harb Perspect Biol. 2010 Feb;2(2):a001057. PMC2828273, Figure 1
Possible Homo sapiens genes, matched automatically to the figure's text: IGFBP3, PTEN, PDK1, PDK2, RHEB, MDM2

Caption: The interconnections between p53 and IGF-1/AKT/mTOR pathways. p53 negatively regulates IGF-1/AKT and mTOR pathways through its up-regulation of IGF-BP3, PTEN, TSC2, AMPK β1, and Sestrin1/2 in response to stress. mTORC1 activates the α-4 subunit of the PP2A phosphatase to dephosphorylate p53 on Ser15 to inactivate p53, whereas AMPK phosphorylates p53 on Ser15 to activate p53. AKT-MDM2-p53 forms a negative feedback loop to negatively regulate p53, whereas p53-PTEN-AKT-MDM2 forms a positive loop to positively regulate p53. Furthermore, p53 activates autophagy through its regulation of mTOR pathway and DRAM. This extensive communication and coordination between p53 and IGF-1/AKT/mTOR pathways slows down cell growth and division to prevent the accumulations of errors in response to stress and restores cellular homeostasis after stress is resolved.
